MNXR104221: N-acetylglucosamine-6-sulfatase, lysosomal

Reaction: Keratan sulfate I, degradation product 37 (MNXM11992) + sulfate (MNXM58) = Keratan sulfate I, degradation product 36 (MNXM8802) + H2O (WATER)
Not balanced or not checked.

The same reaction in each source database:
- BiGG S6TASE21ly (N-acetylglucosamine-6-sulfatase, lysosomal): H+ + Keratan sulfate I, degradation product 37 + Sulfate = H2O H2O + Keratan sulfate I, degradation product 36
